# L-asparaginase
KEGG ortholog K01424
Symbol: ansA, ansB
EC: 3.5.1.1

[Reactions catalysed]
* L-Asparagine + H2O <=> L-Aspartate + Ammonia (R00485)

[Pathways]
* Alanine, aspartate and glutamate metabolism (map00250)
* Cyanoamino acid metabolism (map00460)
* Metabolic pathways (map01100)
* Biosynthesis of secondary metabolites (map01110)

[Functional classification]
* Enzymes > 3. Hydrolases > 3.5  Acting on carbon-nitrogen bonds, other than peptide bonds > 3.5.1  In linear amides > 3.5.1.1  asparaginase

[Genes in model organisms]
* Saccharomyces cerevisiae (budding yeast): ASP1, ASP3-1, ASP3-2, ASP3-3, ASP3-4
* Escherichia coli K-12 MG1655: ansA, ansB
* Bacillus subtilis subsp. subtilis 168: ansZ, ansA
* Schizosaccharomyces pombe (fission yeast): SPOM_SPAC186.03, SPOM_SPAC977.12, SPOM_SPBPB21E7.09, SPOM_SPBPB8B6.05C
* Mycobacterium tuberculosis H37Rv: ansA
* Pseudomonas aeruginosa PAO1: ansA
* Synechocystis sp. PCC 6803: sll0585

[Cross-references]
* COG: COG0252
* GO: 0004067

[References]
* Fisher SH and Wray LV Jr. Bacillus subtilis 168 contains two differentially regulated genes encoding L-asparaginase. J Bacteriol 184:2148-54 (2002) doi:10.1128/JB.184.8.2148-2154.2002
* Bansal S et al. Structural stability and functional analysis of L-asparaginase from Pyrococcus furiosus. Biochemistry (Mosc) 75:375-81 (2010) doi:10.1134/s0006297910030144
